Organism: Homo sapiens
Source: Ramilowski location, location

Members (4):
AKAP7, CLDN7, EPCAM, POPDC1

Category: lateral cell membrane